FHL5 (Homo sapiens): relations recorded in Comparative Toxicogenomics Database

FHL5 is affected by Zinc deficiency [PMID 18356318]; benzo[a]pyrene [PMID 27901495]; bisphenol A [PMID 31601247]; fulvestrant [PMID 31601247]; methotrexate [PMID 24449571].